MNXR191819: alpha-methylacyl-CoA racemase

Reaction: (+)-S-Ibuprofenoyl-CoA = (-)-R-Ibuprofenoyl-CoA
Mass and charge balanced.
Compounds:
- (+)-S-Ibuprofenoyl-CoA (MNXM1106945; sabiorkM:26174), C34H52N7O17P3S, charge 0, SMILES CC(C)CC1=CC=C([C@H](C)C(=O)SCCN=C(O)CCN=C(O)C(O)C(C)(C)COP(=O)(O)OP(=O)(O)OC[C@H]2O[C@@H](N3C=NC4=C(N)N=CN=C43)[C@H](O)[C@@H]2OP(=O)(O)O)C=C1
- (-)-R-Ibuprofenoyl-CoA (MNXM1106947; sabiorkM:26175), C34H52N7O17P3S, charge 0, SMILES CC(C)CC1=CC=C([C@@H](C)C(=O)SCCN=C(O)CCN=C(O)C(O)C(C)(C)COP(=O)(O)OP(=O)(O)OC[C@H]2O[C@@H](N3C=NC4=C(N)N=CN=C43)[C@H](O)[C@@H]2OP(=O)(O)O)C=C1
EC numbers: 5.1.99.4 (alpha-methylacyl-CoA racemase)

The same reaction in each source database:
- SABIO-RK 11081: (-)-R-Ibuprofenoyl-CoA = (+)-S-Ibuprofenoyl-CoA
